Organism: Oryza sativa subsp. indica (Rice)

Sub-pathway: protein N(6)-(lipoyl)lysine from octanoyl-[acyl-carrier-protein]
Step 2 of 2: Lipoyl synthase, mitochondrial, gene LIP1, UniProt A2XU53, EC 2.8.1.8
  [[Fe-S] cluster scaffold protein carrying a second [4Fe-4S](2+) cluster] + N(6)-octanoyl-L-lysyl-[protein] + 2 oxidized [2Fe-2S]-[ferredoxin] + 2 S-adenosyl-L-methionine + 4 H(+) = [[Fe-S] cluster scaffold protein] + N(6)-[(R)-dihydrolipoyl]-L-lysyl-[protein] + 4 Fe(3+) + 2 hydrogen sulfide + 2 5'-deoxyadenosine + 2 L-methionine + 2 reduced [2Fe-2S]-[ferredoxin] [RHEA:16585]
  Cofactors: [4Fe-4S] cluster
  Location: Mitochondrion
  Function: Catalyzes the radical-mediated insertion of two sulfur atoms into the C-6 and C-8 positions of the octanoyl moiety bound to the lipoyl domains of lipoate-dependent enzymes, thereby converting the octanoylated domains into lipoylated derivatives.
  Evidence for the pathway: by sequence model
Step 2 of 2: Lipoyl synthase 1, chloroplastic, gene LIP1P-1, UniProt B8AA76, EC 2.8.1.8
  [[Fe-S] cluster scaffold protein carrying a second [4Fe-4S](2+) cluster] + N(6)-octanoyl-L-lysyl-[protein] + 2 oxidized [2Fe-2S]-[ferredoxin] + 2 S-adenosyl-L-methionine + 4 H(+) = [[Fe-S] cluster scaffold protein] + N(6)-[(R)-dihydrolipoyl]-L-lysyl-[protein] + 4 Fe(3+) + 2 hydrogen sulfide + 2 5'-deoxyadenosine + 2 L-methionine + 2 reduced [2Fe-2S]-[ferredoxin] [RHEA:16585]
  Cofactors: [4Fe-4S] cluster
  Location: Plastid, chloroplast
  Evidence for the pathway: by sequence model
Step 2 of 2: Lipoyl synthase 2, chloroplastic, gene LIP1P-2, UniProt B8B016, EC 2.8.1.8
  [[Fe-S] cluster scaffold protein carrying a second [4Fe-4S](2+) cluster] + N(6)-octanoyl-L-lysyl-[protein] + 2 oxidized [2Fe-2S]-[ferredoxin] + 2 S-adenosyl-L-methionine + 4 H(+) = [[Fe-S] cluster scaffold protein] + N(6)-[(R)-dihydrolipoyl]-L-lysyl-[protein] + 4 Fe(3+) + 2 hydrogen sulfide + 2 5'-deoxyadenosine + 2 L-methionine + 2 reduced [2Fe-2S]-[ferredoxin] [RHEA:16585]
  Cofactors: [4Fe-4S] cluster
  Location: Plastid, chloroplast
  Evidence for the pathway: by sequence model

Pathway: protein lipoylation via endogenous pathway (protein modification) in Oryza sativa subsp. indica (Rice).
